Glycolysis in Bacillus anthracis

Class: Carbohydrate degradation

Sub-pathway: D-glyceraldehyde 3-phosphate and glycerone phosphate from D-glucose
Step 2 of 4: Glucose-6-phosphate isomerase, gene pgi (BA_5130), UniProt Q81K75, EC 5.3.1.9
  alpha-D-glucose 6-phosphate = beta-D-fructose 6-phosphate [RHEA:11816]
  Location: Cytoplasm
  Evidence for the pathway: by sequence model
Step 3 of 4: ATP-dependent 6-phosphofructokinase, gene pfkA (BA_4844), UniProt Q81KZ0, EC 2.7.1.11
  beta-D-fructose 6-phosphate + ATP = beta-D-fructose 1,6-bisphosphate + ADP + H(+) [RHEA:16109]
  Cofactors: Mg(2+)
  Regulation: Allosterically activated by ADP and other diphosphonucleosides, and allosterically inhibited by phosphoenolpyruvate.
  Location: Cytoplasm
  Evidence for the pathway: by sequence model

Sub-pathway: D-glyceraldehyde 3-phosphate from glycerone phosphate
Step 1 of 1: Triosephosphate isomerase, gene tpiA (BA_5366), UniProt Q81X76, EC 5.3.1.1
  D-glyceraldehyde 3-phosphate = dihydroxyacetone phosphate [RHEA:18585]
  Location: Cytoplasm
  Function: Involved in the gluconeogenesis. Catalyzes stereospecifically the conversion of dihydroxyacetone phosphate (DHAP) to D-glyceraldehyde-3-phosphate (G3P).
  Evidence for the pathway: by sequence model

Sub-pathway: pyruvate from D-glyceraldehyde 3-phosphate
Step 2 of 5: Phosphoglycerate kinase, gene pgk (BA_5367), UniProt Q81X75, EC 2.7.2.3
  (2R)-3-phosphoglycerate + ATP = (2R)-3-phospho-glyceroyl phosphate + ADP [RHEA:14801]
  Location: Cytoplasm
  Evidence for the pathway: by sequence model
Step 3 of 5: 2,3-bisphosphoglycerate-dependent phosphoglycerate mutase, gene gpmA (BA_2488), UniProt Q6KSL4, EC 5.4.2.11
  (2R)-2-phosphoglycerate = (2R)-3-phosphoglycerate [RHEA:15901]
  Function: Catalyzes the interconversion of 2-phosphoglycerate and 3-phosphoglycerate.
  Evidence for the pathway: by sequence model
Step 3 of 5: 2,3-bisphosphoglycerate-independent phosphoglycerate mutase, gene gpmI (BA_5365), UniProt Q81X77, EC 5.4.2.12
  (2R)-2-phosphoglycerate = (2R)-3-phosphoglycerate [RHEA:15901] PMID:17085493
  Cofactors: Mn(2+)
  Evidence for the pathway: by sequence model
Step 4 of 5: Enolase, gene eno (BA_5364), UniProt Q81X78, EC 4.2.1.11
  (2R)-2-phosphoglycerate = phosphoenolpyruvate + H2O [RHEA:10164]
  Cofactors: Mg(2+)
  Location: Cytoplasm. Secreted. Cell surface
  Function: Catalyzes the reversible conversion of 2-phosphoglycerate (2-PG) into phosphoenolpyruvate (PEP). It is essential for the degradation of carbohydrates via glycolysis.
  Evidence for the pathway: by sequence model
